Pathway: L-isoleucine biosynthesis
Organism: Prochlorococcus marinus (strain MIT 9312)

Class: Amino-acid biosynthesis

Sub-pathway: L-isoleucine from 2-oxobutanoate
Step 2 of 4: Ketol-acid reductoisomerase (NADP(+)), gene ilvC (PMT9312_1412), UniProt Q319H3, EC 1.1.1.86
  (2R)-2,3-dihydroxy-3-methylbutanoate + NADP(+) = (2S)-2-acetolactate + NADPH + H(+) [RHEA:22068]
  (2R,3R)-2,3-dihydroxy-3-methylpentanoate + NADP(+) = (S)-2-ethyl-2-hydroxy-3-oxobutanoate + NADPH + H(+) [RHEA:13493]
  Cofactors: Mg(2+)
  Evidence for the pathway: by sequence model
Step 3 of 4: Dihydroxy-acid dehydratase, gene ilvD (PMT9312_0782), UniProt Q31BA3, EC 4.2.1.9
  (2R)-2,3-dihydroxy-3-methylbutanoate => 3-methyl-2-oxobutanoate + H2O [RHEA:24809]
  (2R,3R)-2,3-dihydroxy-3-methylpentanoate => (S)-3-methyl-2-oxopentanoate + H2O [RHEA:27694]
  Cofactors: [2Fe-2S] cluster, Mg(2+)
  Evidence for the pathway: by sequence model
